Pathway: 2-deoxy-D-ribose 1-phosphate degradation
Organism: Natranaerobius thermophilus (strain ATCC BAA-1301 / DSM 18059 / JW/NM-WN-LF)

Class: Carbohydrate degradation

Sub-pathway: D-glyceraldehyde 3-phosphate and acetaldehyde from 2-deoxy-alpha-D-ribose 1-phosphate
Step 2 of 2: Deoxyribose-phosphate aldolase, gene deoC (Nther_1597), UniProt B2A4J4, EC 4.1.2.4
  2-deoxy-D-ribose 5-phosphate = D-glyceraldehyde 3-phosphate + acetaldehyde [RHEA:12821]
  Location: Cytoplasm
  Function: Catalyzes a reversible aldol reaction between acetaldehyde and D-glyceraldehyde 3-phosphate to generate 2-deoxy-D-ribose 5-phosphate.
  Evidence for the pathway: by sequence model
